Possible Homo sapiens genes, matched automatically to the figure's text: PIAS3, AR, CCL2, CCL4, CCR2

Caption: Figure 1. Chemokines mediate a vicious cycle between prostate cancer cells and macrophages that drives disease progression. Tumor-infiltrating macrophages and inflammatory cytokines such as chemokine (C-C motif) ligand 4 (CCL4) play a key role in prostatic tumorigenesis via an androgen receptor (AR)-, and signal transducer and activation of transcription 3 (STAT3)-dependent signaling axis (dashed arrows). As bicalutamide or enzalutamide reduce the AR-mediated expression of protein inhibitor of activated STAT, 3 (PIAS3), and stimulate the chemokine (C-C motif) ligand 4 (CCL4)- and STAT3-dependent signaling pathway, they promote the migration of macrophages toward prostate cancer cells, thus enhancing the invasiveness of the latter (white arrows). Suppressing the function of the AR in macrophages simultaneously triggers undesirable inflammatory signals that prompt macrophage infiltration and stimulate prostate cancer progression through the activation of a CCL2/CCR2/STAT3 signaling axis (black arrows).
Paper: Targeting inflammatory cytokines-androgen receptor (AR) signaling with ASC-J9® to better battle prostate cancer progression. Kouji Izumi, et al. Oncoimmunology. 2013 Dec 1;2(12):e26853. PMC3902114
Pathway figure: Targeting inflammatory cytokines-androgen receptor (AR) signaling with ASC-J9® to better battle prostate cancer progression
